Organism: Homo sapiens

Regulation collected from pathway and interaction resources:
- AR (Androgen receptor) regulates transcription of [this gene product] [HTRIdb; PMID 20610535]

Intercellular roles and location: intracellular, transmembrane

Target: PLPPR2
Identifier: Q96GM1
Protein name: Phospholipid phosphatase-related protein type 2